Curated chemical-gene interactions, Comparative Toxicogenomics Database
Organism: Rattus norvegicus

Effects on cell and tissue processes:
- [[the compound affects response to xenobiotic stimulus] which affects the metabolism of Rivaroxaban] which affects blood coagulation, in Blood (PMID 39643151)
- [the compound results in decreased metabolism of Rivaroxaban] which results in decreased blood coagulation, in Blood (PMID 39643151)
- [the compound results in decreased susceptibility to Rivaroxaban] which results in decreased blood coagulation, in Blood (PMID 39643151)
- the compound affects response to xenobiotic stimulus, in Microsomes, Liver (PMID 39643151)
- the compound affects response to xenobiotic stimulus (PMID 39643151)
- [the compound affects response to xenobiotic stimulus] which affects the metabolism of Rivaroxaban, in Microsomes, Liver (PMID 39643151)
- [the compound affects response to xenobiotic stimulus] which affects the metabolism of Rivaroxaban (PMID 39643151)

Compound: 1-(5-(2-fluorophenyl)-1-(pyridin-3-ylsulfonyl)-1H-pyrrol-3-yl)-N-methylmethanamine (MeSH C552956)
